Pathway figure: Schematic representation of the molecular events associated with cellular processing, lipid modification, and secretion of the SHH protein and the autocrine and paracrine actions of mature and secreted SHH protein
Paper: Frequent Deregulations in the Hedgehog Signaling Network and Cross-Talks with the Epidermal Growth Factor Receptor Pathway Involved in Cancer Progression and Targeted Therapies. Murielle Mimeault, et al. Pharmacol Rev. 2010 Sep;62(3):497-524. PMC2964899, Fig. 1
Candidate Homo sapiens genes, from OCR of the figure and alias matching: SHH, HHAT, SMO, PTCH1

Caption: Schematic representation of the molecular events associated with cellular processing, lipid modification, and secretion of the SHH protein and the autocrine and paracrine actions of mature and secreted SHH protein. The scheme shows the molecular mechanisms associated with the cellular processing of the SHH protein precursor, including the cleavage of its N-terminal signal peptide fragment. The autocatalytic cleavage at the position 198 of SHH protein precursor catalyzed by its C-terminal fragment, which results in the release of cleaved N-terminal and C-terminal products, is also shown. Moreover, the lipid modifications of cleaved N-terminal SHH fragment via the attachment of a cholesterol moiety at the C-terminal position and a palmitate molecule at the N-terminal position catalyzed by the palmitoylacyltransferase Hhat are also indicated. The secretion of the mature and lipid-modified SHH protein into extracellular space as well as its diffusion and potential autocrine or paracrine action on secreting and neighboring responsive cells are also illustrated. In addition, the function of dispatched (DISP) transmembrane protein in the formation of large SHH oligomers and their secretion in extracellular compartment is illustrated. Moreover, the inhibitory effect on the SHH actions induced through the sequestration of cell surface-associated SHH molecules by HHIP is shown.
